Organism: Clostridium novyi (strain NT)

Member: D-alanine--D-alanine ligase, gene ddl (NT01CX_0559), UniProt A0Q323, EC 6.3.2.4
  2 D-alanine + ATP = D-alanyl-D-alanine + ADP + phosphate + H(+) [RHEA:11224]
  Cofactors: Mg(2+), Mn(2+)
  Location: Cytoplasm
  Function: Cell wall formation.
  Evidence for the pathway: by sequence model
Member: Phospho-N-acetylmuramoyl-pentapeptide-transferase, gene mraY (NT01CX_1939), UniProt A0Q060, EC 2.7.8.13
  UDP-N-acetyl-alpha-D-muramoyl-L-alanyl-gamma-D-glutamyl-meso-2,6-diaminopimeloyl-D-alanyl-D-alanine + di-trans,octa-cis-undecaprenyl phosphate = di-trans,octa-cis-undecaprenyl diphospho-N-acetyl-alpha-D-muramoyl-L-alanyl-D-glutamyl-meso-2,6-diaminopimeloyl-D-alanyl-D-alanine + UMP [RHEA:28386]
  Cofactors: Mg(2+)
  Location: Cell membrane; Multi-pass membrane protein
  Function: Catalyzes the initial step of the lipid cycle reactions in the biosynthesis of the cell wall peptidoglycan: transfers peptidoglycan precursor phospho-MurNAc-pentapeptide from UDP-MurNAc-pentapeptide onto the lipid carrier undecaprenyl phosphate, yielding undecaprenyl-pyrophosphoryl-MurNAc-pentapeptide, known as lipid I.
  Evidence for the pathway: by sequence model
Member: UDP-N-acetylenolpyruvoylglucosamine reductase, gene murB (NT01CX_1283), UniProt A0PYB4, EC 1.3.1.98
  UDP-N-acetyl-alpha-D-muramate + NADP(+) = UDP-N-acetyl-3-O-(1-carboxyvinyl)-alpha-D-glucosamine + NADPH + H(+) [RHEA:12248]
  Cofactors: FAD
  Location: Cytoplasm
  Evidence for the pathway: by sequence model
Member: UDP-N-acetylmuramate--L-alanine ligase, gene murC (NT01CX_1011), UniProt A0PXK5, EC 6.3.2.8
  UDP-N-acetyl-alpha-D-muramate + L-alanine + ATP = UDP-N-acetyl-alpha-D-muramoyl-L-alanine + ADP + phosphate + H(+) [RHEA:23372]
  Location: Cytoplasm
  Evidence for the pathway: by sequence model
Member: UDP-N-acetylmuramoylalanine--D-glutamate ligase, gene murD (NT01CX_1049), UniProt A0PXN6, EC 6.3.2.9
  UDP-N-acetyl-alpha-D-muramoyl-L-alanine + D-glutamate + ATP = UDP-N-acetyl-alpha-D-muramoyl-L-alanyl-D-glutamate + ADP + phosphate + H(+) [RHEA:16429]
  Location: Cytoplasm
  Evidence for the pathway: by sequence model
Member: UDP-N-acetylglucosamine--N-acetylmuramyl-(pentapeptide) pyrophosphoryl-undecaprenol N-acetylglucosamine transferase, gene murG (NT01CX_2311), UniProt A0Q182, EC 2.4.1.227
  di-trans,octa-cis-undecaprenyl diphospho-N-acetyl-alpha-D-muramoyl-L-alanyl-D-glutamyl-meso-2,6-diaminopimeloyl-D-alanyl-D-alanine + UDP-N-acetyl-alpha-D-glucosamine = di-trans,octa-cis-undecaprenyl diphospho-[N-acetyl-alpha-D-glucosaminyl-(1->4)]-N-acetyl-alpha-D-muramoyl-L-alanyl-D-glutamyl-meso-2,6-diaminopimeloyl-D-alanyl-D-alanine + UDP + H(+) [RHEA:31227]
  Location: Cell membrane; Peripheral membrane protein; Cytoplasmic side
  Function: Cell wall formation. Catalyzes the transfer of a GlcNAc subunit on undecaprenyl-pyrophosphoryl-MurNAc-pentapeptide (lipid intermediate I) to form undecaprenyl-pyrophosphoryl-MurNAc-(pentapeptide)GlcNAc (lipid intermediate II).
  Evidence for the pathway: by sequence model
Member: Glutamate racemase, gene murI (NT01CX_0654), UniProt A0Q3B8, EC 5.1.1.3
  L-glutamate = D-glutamate [RHEA:12813]
  Function: Provides the (R)-glutamate required for cell wall biosynthesis.
  Evidence for the pathway: by sequence model
Member: Penicillin-binding protein 1A, gene pbpA (NT01CX_1810), UniProt A0PZT1, EC 2.4.99.28, 3.4.16.4
  [GlcNAc-(1->4)-Mur2Ac(oyl-L-Ala-gamma-D-Glu-L-Lys-D-Ala-D-Ala)](n)-di-trans,octa-cis-undecaprenyl diphosphate + beta-D-GlcNAc-(1->4)-Mur2Ac(oyl-L-Ala-gamma-D-Glu-L-Lys-D-Ala-D-Ala)-di-trans,octa-cis-undecaprenyl diphosphate = [GlcNAc-(1->4)-Mur2Ac(oyl-L-Ala-gamma-D-Glu-L-Lys-D-Ala-D-Ala)](n+1)-di-trans,octa-cis-undecaprenyl diphosphate + di-trans,octa-cis-undecaprenyl diphosphate + H(+) [RHEA:23708]
  Preferential cleavage: (Ac)2-L-Lys-D-Ala-|-D-Ala. Also transpeptidation of peptidyl-alanyl moieties that are N-acyl substituents of D-alanine.
  Location: Cell membrane; Single-pass type II membrane protein

Pathway: peptidoglycan biosynthesis (cell wall biogenesis) in Clostridium novyi (strain NT).
